ATCES1, acyl-CoA independent ceramide synthase (Arabidopsis thaliana)
============================================================

Lipid-related gene in the LIPID MAPS Proteome Database (LMP009774). Gene ID 828328. UniProt Q94IB9.

Synonyms: T10I14.160; T10I14_160
Summary: Encodes AtCES1 for Acyl-CoA independent ceramide synthase.
GO function: hydrolase activity, acting on carbon-nitrogen (but not peptide) bonds, in linear amides (IEA)
GO process: ceramide metabolic process (IEA)
GO component: endoplasmic reticulum (IDA); Golgi apparatus (IDA); integral component of membrane (IEA)
Domains: Ceramidase